Organism: Hyphomonas neptunium (strain ATCC 15444)

Sub-pathway: (R)-lactate from methylglyoxal
Step 2 of 2: Hydroxyacylglutathione hydrolase, gene gloB (HNE_3406), UniProt Q0BWR4, EC 3.1.2.6
  an S-(2-hydroxyacyl)glutathione + H2O = a 2-hydroxy carboxylate + glutathione + H(+) [RHEA:21864]
  Cofactors: Zn(2+)
  Function: Thiolesterase that catalyzes the hydrolysis of S-D-lactoyl-glutathione to form glutathione and D-lactic acid.
  Evidence for the pathway: by sequence model

Pathway: methylglyoxal degradation (secondary metabolite metabolism) in Hyphomonas neptunium (strain ATCC 15444).
